1-Naphthylisothiocyanate (part 1 of 5)
Mus musculus, Comparative Toxicogenomics Database, MeSH D015058

1-Naphthylisothiocyanate results in increased expression of mRNA:
- Abcb4, Abcc1, Bax, Ccl3, Ccnd1, Cp, Cyp4a14, Daxx, Dnmt3a, Egr1, Fos, Gsr, Gsta2, Gstm5, Gstp1, Hmox1, Hspa4, Igfbp1, Il1r1, Jun, Krt18, Krt8, Lbp, Mmp14, Mmp3, Nqo1, Nr1i2, Odc1, Ripk1, Slc22a2, Stat3, Thbs1, Tnfrsf1a (PMID 15913567)
- Ccl2, Col1a1, F2r, F3, Itgb6, Tgfb1, Timp1 (PMID 21037076)
- Abcc2, Baat, Cyp3a11, Fgf15, Slc27a5, Sult2a1 (PMID 25655198)
- Chka, Lcn2, Mt1, Mt2, Saa2, Smpd3 (PMID 27853831)
- Abcc4, Gadd45a, Gpx2, Gstm3, Il10 (PMID 30517764)
- Ccl4, Ifng, Il1b, Il6, Nos2 (PMID 26921287)
- Abcb1b, Cyp2b10, Slc10a2, Slc51a (PMID 37968239)
- Bcl2, Cxcl10, Fas, Socs3 (PMID 36460194)
- Ccnb1, Foxm1, Rela, Tnf (PMID 29660435)
- Fga, Fgb, Fgg, Saa1 (PMID 20974703)
- Abcb11, Abcc3, Nr0b2 (PMID 19181614)
- Ahr, Cyp1a1, Cyp1b1 (PMID 29737914)
- Mttp, Npc1l1, Slco1a4 (PMID 28549656)
- Atp8b1, Slc51b (PMID 19407337)
- Cxcl2, Rorc (PMID 20594950)
- Gsta1, Xdh (PMID 33749747)
- Cxcl1 (PMID 22157104)
- Fmo3 (PMID 25193093)
- Icam1 (PMID 21070799)
- Sult2b1 (PMID 27052460)
- Tgfb2 (PMID 24633426)

1-Naphthylisothiocyanate results in decreased expression of mRNA:
- Akt1, Baat, Gclc, Gclm, Hmox1, Keap1, Nfe2l2, Nr1i2, Nr1i3, Slc27a5 (PMID 37348807)
- Akr1c6, Cat, Cyp2e1, Cyp2f2, Fmo1, Slc22a1 (PMID 15913567)
- Acadm, Acox1, Cpt2, Cyp4a14, Hadha (PMID 33749747)
- Abcc1, Abcg5, Cyp7b1, Slc51a (PMID 28549656)
- Abcb11, Abcc2, Abcc3 (PMID 30517764)
- Cyp27a1, Cyp7a1, Cyp8b1 (PMID 25655198)
- Hif1a, Slc10a1, Slco1b2 (PMID 19181614)
- Ocln, S1pr1, Tjp1 (PMID 33400020)
- Ifng, Tbx21 (PMID 20594950)
- Slco1a1, Slco1a4 (PMID 19407337)
- Nr1h4 (PMID 29660435)
- Scd1 (PMID 27853831)
- Sirt1 (PMID 36008890)
- Ugt1a1 (PMID 32976922)

1-Naphthylisothiocyanate results in increased expression of protein:
- Ccl2, Col1a1, Egr1, Icam1, Itgb6, Tgfb1, Timp1 (PMID 22094456)
- Ccnb1, Ccnd1, Foxm1, Nr1h4, Rela (PMID 29660435)
- Abcb11, Abcb4, Abcc2 (PMID 25655198)
- Ctnnb1, Wnt1 (PMID 39019095)
- Cxcl1, F2 (PMID 21070799)
- Hmox1, Nfe2l2 (PMID 36008890)
- Il1b, Tnf (PMID 33400020)
- Sult2a1, Ugt1a1 (PMID 28549656)
- Abcc3 (PMID 32579994)
- Alpl (PMID 28049044)
- Baat (PMID 37348807)
- Cxcl2 (PMID 15130876)
- Cyp7a1 (PMID 36787806)
- Fmo3 (PMID 25193093)
- Got1 (PMID 37968239)
- Gpt (PMID 30352267)
- Il17a (PMID 20594950)
- Il6 (PMID 27853831)
- Krt19 (PMID 21037076)
- Mpo (PMID 36460194)
- Yy1 (PMID 39368342)

1-Naphthylisothiocyanate results in decreased expression of protein:
- Abcb11, Abcc2, Nr0b2, Nr1h4, Ocln, S1pr1, Tjp1 (PMID 32579994)
- Cyp7a1, Cyp8b1 (PMID 25655198)
- Keap1, Sirt1 (PMID 36008890)
- Ppara (PMID 33749747)
- Slc10a1 (PMID 29660435)
- Ugt1a1 (PMID 32976922)

1-Naphthylisothiocyanate results in increased phosphorylation of protein:
- Mapk1, Mapk3, Stk11 (PMID 32976922)
- Gsk3b (PMID 39019095)
- Mapk8 (PMID 36460194)
- Rela (PMID 33749747)
- Smad2 (PMID 21037076)
- Stat3 (PMID 27853831)

1-Naphthylisothiocyanate affects the expression of mRNA:
- Abcc3, Acat2 (PMID 28549656)
- Foxp3, Gata3 (PMID 20594950)
- Fgg (PMID 26921287)

1-Naphthylisothiocyanate results in increased activity of protein:
- F3 (PMID 21070799)
- Gpt (PMID 24633426)
- Mpo (PMID 20133375)

1-Naphthylisothiocyanate results in increased cleavage of protein:
- Casp3 (PMID 36787806)

1-Naphthylisothiocyanate results in decreased activity of protein:
- Ephx2 (PMID 3621371)

1-Naphthylisothiocyanate affects the localization of protein:
- Rela (PMID 27853831)

Interactions in context:
- 18alpha-glycyrrhetinic acid inhibits the reaction [1-Naphthylisothiocyanate results in increased expression of ABCB11 mRNA] (PMID 28549656)
- [1-Naphthylisothiocyanate co-treated with Allopurinol] results in increased expression of ABCB11 mRNA (PMID 33749747)
- [1-Naphthylisothiocyanate co-treated with gamma-sitosterol] results in increased expression of ABCB11 mRNA (PMID 39947414)
- [1-Naphthylisothiocyanate co-treated with gamma-sitosterol] results in increased expression of ABCB11 protein (PMID 39947414)
- [1-Naphthylisothiocyanate co-treated with obeticholic acid] results in increased expression of ABCB11 protein (PMID 39947414)
- [1-Naphthylisothiocyanate co-treated with Uric Acid] results in increased expression of ABCB11 mRNA (PMID 33749747)
- acadesine inhibits the reaction [picroside II inhibits the reaction [1-Naphthylisothiocyanate results in decreased expression of ABCB11 mRNA]] (PMID 32976922)
- acadesine inhibits the reaction [picroside II inhibits the reaction [1-Naphthylisothiocyanate results in decreased expression of ABCB11 protein]] (PMID 32976922)
- alisol B 23-acetate promotes the reaction [1-Naphthylisothiocyanate results in increased expression of ABCB11 mRNA] (PMID 25655198)
- alisol B 23-acetate promotes the reaction [1-Naphthylisothiocyanate results in increased expression of ABCB11 protein] (PMID 25655198)
- allocholic acid inhibits the reaction [1-Naphthylisothiocyanate results in increased expression of ABCB11 mRNA] (PMID 37968239)
- Chenodeoxycholic Acid inhibits the reaction [1-Naphthylisothiocyanate results in decreased expression of ABCB11 mRNA] (PMID 32976922)
- Chenodeoxycholic Acid inhibits the reaction [1-Naphthylisothiocyanate results in decreased expression of ABCB11 protein] (PMID 32976922)
- Emodin inhibits the reaction [1-Naphthylisothiocyanate results in decreased expression of ABCB11 mRNA] (PMID 30517764)
- gamma-sitosterol promotes the reaction [1-Naphthylisothiocyanate results in increased expression of ABCB11 mRNA] (PMID 39947414)
- [liquiritin co-treated with 1-Naphthylisothiocyanate] results in increased expression of ABCB11 mRNA (PMID 36008890)
- NFE2L2 promotes the reaction [1-Naphthylisothiocyanate results in increased expression of ABCB11 mRNA] (PMID 19181614)
- NR1H4 promotes the reaction [1-Naphthylisothiocyanate results in increased expression of ABCB11 protein] (PMID 29660435)
- NR1H4 promotes the reaction [yangonin promotes the reaction [1-Naphthylisothiocyanate results in increased expression of ABCB11 protein]] (PMID 29660435)
- NR1H4 protein affects the reaction [1-Naphthylisothiocyanate results in increased expression of ABCB11 mRNA] (PMID 39947414)
- NR1H4 protein affects the reaction [gamma-sitosterol promotes the reaction [1-Naphthylisothiocyanate results in increased expression of ABCB11 mRNA]] (PMID 39947414)
- [NR1H4 protein results in increased susceptibility to 1-Naphthylisothiocyanate] which results in increased expression of ABCB11 mRNA (PMID 29968724)
- [obeticholic acid co-treated with 1-Naphthylisothiocyanate] results in increased expression of ABCB11 protein (PMID 36787806)
- obeticholic acid promotes the reaction [1-Naphthylisothiocyanate results in increased expression of ABCB11 mRNA] (PMID 29660435)
- obeticholic acid promotes the reaction [1-Naphthylisothiocyanate results in increased expression of ABCB11 protein] (PMID 29660435)
- picroside II inhibits the reaction [1-Naphthylisothiocyanate results in decreased expression of ABCB11 mRNA] (PMID 32976922)
- picroside II inhibits the reaction [1-Naphthylisothiocyanate results in decreased expression of ABCB11 protein] (PMID 32976922)
- pirfenidone inhibits the reaction [1-Naphthylisothiocyanate results in decreased expression of ABCB11 protein] (PMID 39019095)
- [PPARA protein affects the susceptibility to 1-Naphthylisothiocyanate] which affects the expression of ABCB11 mRNA (PMID 30352267)
- pregna-4,17-diene-3,16-dione inhibits the reaction [[1-Naphthylisothiocyanate co-treated with gamma-sitosterol] results in increased expression of ABCB11 mRNA] (PMID 39947414)
- pregna-4,17-diene-3,16-dione inhibits the reaction [1-Naphthylisothiocyanate results in increased expression of ABCB11 mRNA] (PMID 29660435)
- pregna-4,17-diene-3,16-dione inhibits the reaction [alisol B 23-acetate promotes the reaction [1-Naphthylisothiocyanate results in increased expression of ABCB11 mRNA]] (PMID 25655198)
- pregna-4,17-diene-3,16-dione inhibits the reaction [yangonin promotes the reaction [1-Naphthylisothiocyanate results in increased expression of ABCB11 mRNA]] (PMID 29660435)
- SEW2871 inhibits the reaction [1-Naphthylisothiocyanate results in decreased expression of ABCB11 mRNA] (PMID 32579994)
- SEW2871 inhibits the reaction [1-Naphthylisothiocyanate results in decreased expression of ABCB11 protein] (PMID 32579994)
- [tectorigenin co-treated with 1-Naphthylisothiocyanate] results in increased expression of ABCB11 mRNA (PMID 37348807)
- [tectorigenin co-treated with 1-Naphthylisothiocyanate] results in increased expression of ABCB11 protein (PMID 37348807)
- [ursodoxicoltaurine co-treated with 1-Naphthylisothiocyanate] results in increased expression of ABCB11 protein (PMID 36787806)
- yangonin promotes the reaction [1-Naphthylisothiocyanate results in increased expression of ABCB11 mRNA] (PMID 29660435)
- yangonin promotes the reaction [1-Naphthylisothiocyanate results in increased expression of ABCB11 protein] (PMID 29660435)
- [PPARA protein affects the susceptibility to 1-Naphthylisothiocyanate] which affects the expression of ABCB1A mRNA (PMID 30352267)
- 18alpha-glycyrrhetinic acid inhibits the reaction [1-Naphthylisothiocyanate results in increased expression of ABCB4 mRNA] (PMID 28549656)
- alisol B 23-acetate promotes the reaction [1-Naphthylisothiocyanate results in increased expression of ABCB4 mRNA] (PMID 25655198)
- alisol B 23-acetate promotes the reaction [1-Naphthylisothiocyanate results in increased expression of ABCB4 protein] (PMID 25655198)
- allocholic acid affects the reaction [1-Naphthylisothiocyanate results in increased expression of ABCB4 mRNA] (PMID 37968239)
- NFE2L2 promotes the reaction [1-Naphthylisothiocyanate results in increased expression of ABCB4 mRNA] (PMID 19181614)
- [NR1H4 protein results in increased susceptibility to 1-Naphthylisothiocyanate] which results in increased expression of ABCB4 mRNA (PMID 29968724)
- O(2)-vinyl-1-(pyrrolidin-1-yl)diazen-1-ium-1,2-diolate inhibits the reaction [1-Naphthylisothiocyanate results in increased expression of ABCB4 mRNA] (PMID 15913567)
- [PPARA protein affects the susceptibility to 1-Naphthylisothiocyanate] which affects the expression of ABCB4 mRNA (PMID 30352267)
- pregna-4,17-diene-3,16-dione inhibits the reaction [alisol B 23-acetate promotes the reaction [1-Naphthylisothiocyanate results in increased expression of ABCB4 mRNA]] (PMID 25655198)
- 18alpha-glycyrrhetinic acid inhibits the reaction [1-Naphthylisothiocyanate results in decreased expression of ABCC1 mRNA] (PMID 28549656)
- [1-Naphthylisothiocyanate co-treated with gamma-sitosterol] results in increased expression of ABCC2 mRNA (PMID 39947414)
- [1-Naphthylisothiocyanate co-treated with Uric Acid] results in increased expression of ABCC2 mRNA (PMID 33749747)
- ABCC2 results in increased susceptibility to 1-Naphthylisothiocyanate (PMID 20551477)
- alisol B 23-acetate promotes the reaction [1-Naphthylisothiocyanate results in increased expression of ABCC2 mRNA] (PMID 25655198)
- alisol B 23-acetate promotes the reaction [1-Naphthylisothiocyanate results in increased expression of ABCC2 protein] (PMID 25655198)
- gamma-sitosterol inhibits the reaction [1-Naphthylisothiocyanate results in decreased expression of ABCC2 protein] (PMID 39947414)
- gamma-sitosterol promotes the reaction [1-Naphthylisothiocyanate results in increased expression of ABCC2 mRNA] (PMID 39947414)
- [liquiritin co-treated with 1-Naphthylisothiocyanate] results in decreased expression of ABCC2 mRNA (PMID 36008890)
- NR1H4 promotes the reaction [1-Naphthylisothiocyanate results in increased expression of ABCC2 mRNA] (PMID 29660435)
- NR1H4 promotes the reaction [obeticholic acid promotes the reaction [1-Naphthylisothiocyanate results in increased expression of ABCC2 mRNA]] (PMID 29660435)
- NR1H4 protein affects the reaction [1-Naphthylisothiocyanate results in increased expression of ABCC2 mRNA] (PMID 39947414)
- NR1H4 protein affects the reaction [gamma-sitosterol promotes the reaction [1-Naphthylisothiocyanate results in increased expression of ABCC2 mRNA]] (PMID 39947414)
- [obeticholic acid co-treated with 1-Naphthylisothiocyanate] results in increased expression of ABCC2 protein (PMID 36787806)
- obeticholic acid inhibits the reaction [1-Naphthylisothiocyanate results in decreased expression of ABCC2 protein] (PMID 39947414)
- obeticholic acid promotes the reaction [1-Naphthylisothiocyanate results in increased expression of ABCC2 mRNA] (PMID 29660435)
- obeticholic acid promotes the reaction [1-Naphthylisothiocyanate results in increased expression of ABCC2 protein] (PMID 29660435)
- pirfenidone inhibits the reaction [1-Naphthylisothiocyanate results in decreased expression of ABCC2 protein] (PMID 39019095)
- pregna-4,17-diene-3,16-dione inhibits the reaction [[1-Naphthylisothiocyanate co-treated with gamma-sitosterol] results in increased expression of ABCC2 mRNA] (PMID 39947414)
- pregna-4,17-diene-3,16-dione inhibits the reaction [alisol B 23-acetate promotes the reaction [1-Naphthylisothiocyanate results in increased expression of ABCC2 mRNA]] (PMID 25655198)
- SEW2871 inhibits the reaction [1-Naphthylisothiocyanate results in decreased expression of ABCC2 mRNA] (PMID 32579994)
- SEW2871 inhibits the reaction [1-Naphthylisothiocyanate results in decreased expression of ABCC2 protein] (PMID 32579994)
- [tectorigenin co-treated with 1-Naphthylisothiocyanate] results in increased expression of ABCC2 protein (PMID 37348807)
- [ursodoxicoltaurine co-treated with 1-Naphthylisothiocyanate] results in increased expression of ABCC2 protein (PMID 36787806)
- yangonin promotes the reaction [1-Naphthylisothiocyanate results in increased expression of ABCC2 mRNA] (PMID 29660435)
- yangonin promotes the reaction [1-Naphthylisothiocyanate results in increased expression of ABCC2 protein] (PMID 29660435)
- 18alpha-glycyrrhetinic acid affects the reaction [1-Naphthylisothiocyanate affects the expression of ABCC3 mRNA] (PMID 28549656)
- [1-Naphthylisothiocyanate co-treated with Uric Acid] results in increased expression of ABCC3 mRNA (PMID 33749747)
- Glycyrrhizic Acid affects the reaction [1-Naphthylisothiocyanate affects the expression of ABCC3 mRNA] (PMID 28549656)
- [liquiritin co-treated with 1-Naphthylisothiocyanate] results in increased expression of ABCC3 mRNA (PMID 36008890)
- NFE2L2 promotes the reaction [1-Naphthylisothiocyanate results in increased expression of ABCC3 mRNA] (PMID 19181614)
- [obeticholic acid co-treated with 1-Naphthylisothiocyanate] results in increased expression of ABCC3 protein (PMID 36787806)
- [PPARA protein affects the susceptibility to 1-Naphthylisothiocyanate] which affects the expression of ABCC3 mRNA (PMID 30352267)
- SEW2871 inhibits the reaction [1-Naphthylisothiocyanate results in increased expression of ABCC3 protein] (PMID 32579994)
- Uric Acid promotes the reaction [1-Naphthylisothiocyanate results in increased expression of ABCC3 mRNA] (PMID 33749747)
- allocholic acid promotes the reaction [1-Naphthylisothiocyanate results in increased expression of ABCC4 mRNA] (PMID 37968239)
- Emodin inhibits the reaction [1-Naphthylisothiocyanate results in increased expression of ABCC4 mRNA] (PMID 30517764)
- [liquiritin co-treated with 1-Naphthylisothiocyanate] results in increased expression of ABCC4 mRNA (PMID 36008890)
- [obeticholic acid co-treated with 1-Naphthylisothiocyanate] results in increased expression of ABCC4 protein (PMID 36787806)
- [PPARA protein affects the susceptibility to 1-Naphthylisothiocyanate] which affects the expression of ABCC4 mRNA (PMID 30352267)
- [tectorigenin co-treated with 1-Naphthylisothiocyanate] results in increased expression of ABCC4 protein (PMID 37348807)
- 18alpha-glycyrrhetinic acid inhibits the reaction [1-Naphthylisothiocyanate results in decreased expression of ABCG5 mRNA] (PMID 28549656)
- Allopurinol inhibits the reaction [1-Naphthylisothiocyanate results in decreased expression of ACADM mRNA] (PMID 33749747)
- 18alpha-glycyrrhetinic acid affects the reaction [1-Naphthylisothiocyanate affects the expression of ACAT2 mRNA] (PMID 28549656)
- Glycyrrhizic Acid affects the reaction [1-Naphthylisothiocyanate affects the expression of ACAT2 mRNA] (PMID 28549656)
- [1-Naphthylisothiocyanate co-treated with Uric Acid] results in decreased expression of ACOX1 mRNA (PMID 33749747)
- Allopurinol inhibits the reaction [1-Naphthylisothiocyanate results in decreased expression of ACOX1 mRNA] (PMID 33749747)
- ADORA1 protein results in increased susceptibility to 1-Naphthylisothiocyanate (PMID 22956627)
- AHR protein affects the reaction [1-Naphthylisothiocyanate results in increased activity of GPT protein] (PMID 29737914)
- AHR protein affects the reaction [1-Naphthylisothiocyanate results in increased expression of CHKA mRNA] (PMID 29737914)
- RAG1 gene mutant form inhibits the reaction [1-Naphthylisothiocyanate results in increased expression of ALPL protein] (PMID 28049044)
- Ursodeoxycholic Acid inhibits the reaction [1-Naphthylisothiocyanate results in increased expression of ALPL protein] (PMID 37968239)
- 18alpha-glycyrrhetinic acid inhibits the reaction [1-Naphthylisothiocyanate results in increased expression of ATP8B1 mRNA] (PMID 28549656)
- alisol B 23-acetate promotes the reaction [1-Naphthylisothiocyanate results in increased expression of BAAT mRNA] (PMID 25655198)
- O(2)-vinyl-1-(pyrrolidin-1-yl)diazen-1-ium-1,2-diolate inhibits the reaction [1-Naphthylisothiocyanate results in increased expression of BAX mRNA] (PMID 15913567)
- 3-(5-(4-(cyclopentyloxy)-2-hydroxybenzoyl)-2-((3-hydroxy-1,2-benzisoxazol-6-yl)methoxy)phenyl)propionic acid inhibits the reaction [1-Naphthylisothiocyanate results in increased expression of BCL2 mRNA] (PMID 36460194)
- [C188-9 compound co-treated with 3-(5-(4-(cyclopentyloxy)-2-hydroxybenzoyl)-2-((3-hydroxy-1,2-benzisoxazol-6-yl)methoxy)phenyl)propionic acid] inhibits the reaction [1-Naphthylisothiocyanate results in increased expression of BCL2 mRNA] (PMID 36460194)
- C188-9 compound inhibits the reaction [1-Naphthylisothiocyanate results in increased expression of BCL2 mRNA] (PMID 36460194)
- ursodoxicoltaurine inhibits the reaction [1-Naphthylisothiocyanate results in increased cleavage of CASP3 protein] (PMID 36787806)
- [tectorigenin co-treated with 1-Naphthylisothiocyanate] results in increased activity of CAT protein (PMID 37348807)
- [3-(5-(4-(cyclopentyloxy)-2-hydroxybenzoyl)-2-((3-hydroxy-1,2-benzisoxazol-6-yl)methoxy)phenyl)propionic acid co-treated with C188-9 compound] inhibits the reaction [1-Naphthylisothiocyanate results in increased expression of CCL2 mRNA] (PMID 36460194)
- 3-(5-(4-(cyclopentyloxy)-2-hydroxybenzoyl)-2-((3-hydroxy-1,2-benzisoxazol-6-yl)methoxy)phenyl)propionic acid inhibits the reaction [1-Naphthylisothiocyanate results in increased expression of CCL2 mRNA] (PMID 36460194)
- C188-9 compound inhibits the reaction [1-Naphthylisothiocyanate results in increased expression of CCL2 mRNA] (PMID 36460194)
- F2R protein promotes the reaction [1-Naphthylisothiocyanate results in increased expression of CCL2 mRNA] (PMID 21037076)
- F3 protein promotes the reaction [1-Naphthylisothiocyanate results in increased expression of CCL2 mRNA] (PMID 21037076)
- [FGA gene mutant form results in increased susceptibility to 1-Naphthylisothiocyanate] which results in increased expression of CCL2 mRNA (PMID 21356363)
- O(2)-vinyl-1-(pyrrolidin-1-yl)diazen-1-ium-1,2-diolate inhibits the reaction [1-Naphthylisothiocyanate results in increased expression of CCL3 mRNA] (PMID 15913567)
- obeticholic acid promotes the reaction [1-Naphthylisothiocyanate results in increased expression of CCNB1 protein] (PMID 29660435)
- pregna-4,17-diene-3,16-dione inhibits the reaction [1-Naphthylisothiocyanate results in increased expression of CCNB1 mRNA] (PMID 29660435)
- pregna-4,17-diene-3,16-dione inhibits the reaction [yangonin promotes the reaction [1-Naphthylisothiocyanate results in increased expression of CCNB1 mRNA]] (PMID 29660435)
- pregna-4,17-diene-3,16-dione inhibits the reaction [yangonin promotes the reaction [1-Naphthylisothiocyanate results in increased expression of CCNB1 protein]] (PMID 29660435)
- yangonin promotes the reaction [1-Naphthylisothiocyanate results in increased expression of CCNB1 mRNA] (PMID 29660435)
- yangonin promotes the reaction [1-Naphthylisothiocyanate results in increased expression of CCNB1 protein] (PMID 29660435)
- O(2)-vinyl-1-(pyrrolidin-1-yl)diazen-1-ium-1,2-diolate inhibits the reaction [1-Naphthylisothiocyanate results in increased expression of CCND1 mRNA] (PMID 15913567)
- obeticholic acid promotes the reaction [1-Naphthylisothiocyanate results in increased expression of CCND1 protein] (PMID 29660435)
- pirfenidone inhibits the reaction [1-Naphthylisothiocyanate results in increased expression of CCND1 protein] (PMID 39019095)
- pregna-4,17-diene-3,16-dione inhibits the reaction [1-Naphthylisothiocyanate results in increased expression of CCND1 mRNA] (PMID 29660435)
- pregna-4,17-diene-3,16-dione inhibits the reaction [yangonin promotes the reaction [1-Naphthylisothiocyanate results in increased expression of CCND1 mRNA]] (PMID 29660435)
- pregna-4,17-diene-3,16-dione inhibits the reaction [yangonin promotes the reaction [1-Naphthylisothiocyanate results in increased expression of CCND1 protein]] (PMID 29660435)
- yangonin promotes the reaction [1-Naphthylisothiocyanate results in increased expression of CCND1 mRNA] (PMID 29660435)
- yangonin promotes the reaction [1-Naphthylisothiocyanate results in increased expression of CCND1 protein] (PMID 29660435)
- FGG protein affects the reaction [1-Naphthylisothiocyanate results in increased expression of COL1A1 mRNA] (PMID 26921287)
- FGG protein affects the reaction [leukadherin-1 inhibits the reaction [1-Naphthylisothiocyanate results in increased expression of COL1A1 mRNA]] (PMID 26921287)
- IFNG protein affects the reaction [1-Naphthylisothiocyanate results in increased expression of COL1A1 mRNA] (PMID 26921287)
- leukadherin-1 inhibits the reaction [1-Naphthylisothiocyanate results in increased expression of COL1A1 mRNA] (PMID 26921287)
- RAG1 gene mutant form inhibits the reaction [1-Naphthylisothiocyanate results in increased expression of COL1A1 mRNA] (PMID 28049044)
- TGFB1 protein promotes the reaction [1-Naphthylisothiocyanate results in increased expression of COL1A1 mRNA] (PMID 21037076)
- Tranexamic Acid inhibits the reaction [1-Naphthylisothiocyanate results in increased expression of COL1A1 mRNA] (PMID 24633426)
- Allopurinol inhibits the reaction [1-Naphthylisothiocyanate results in decreased expression of CPT2 mRNA] (PMID 33749747)
- pirfenidone inhibits the reaction [1-Naphthylisothiocyanate results in increased expression of CT protein] (PMID 39019095)
- [3-(5-(4-(cyclopentyloxy)-2-hydroxybenzoyl)-2-((3-hydroxy-1,2-benzisoxazol-6-yl)methoxy)phenyl)propionic acid co-treated with C188-9 compound] inhibits the reaction [1-Naphthylisothiocyanate results in increased expression of CXCL1 mRNA] (PMID 36460194)
- C188-9 compound inhibits the reaction [1-Naphthylisothiocyanate results in increased expression of CXCL1 mRNA] (PMID 36460194)
- [FGA gene mutant form results in increased susceptibility to 1-Naphthylisothiocyanate] which results in increased expression of CXCL1 mRNA (PMID 21356363)
- pirinixic acid inhibits the reaction [1-Naphthylisothiocyanate results in increased expression of CXCL1 mRNA] (PMID 27853831)
- PPARA protein affects the reaction [pirinixic acid inhibits the reaction [1-Naphthylisothiocyanate results in increased expression of CXCL1 mRNA]] (PMID 27853831)
- Progesterone promotes the reaction [1-Naphthylisothiocyanate results in increased expression of CXCL1 mRNA] (PMID 22157104)
- [3-(5-(4-(cyclopentyloxy)-2-hydroxybenzoyl)-2-((3-hydroxy-1,2-benzisoxazol-6-yl)methoxy)phenyl)propionic acid co-treated with C188-9 compound] inhibits the reaction [1-Naphthylisothiocyanate results in increased expression of CXCL10 mRNA] (PMID 36460194)
- 3-(5-(4-(cyclopentyloxy)-2-hydroxybenzoyl)-2-((3-hydroxy-1,2-benzisoxazol-6-yl)methoxy)phenyl)propionic acid inhibits the reaction [1-Naphthylisothiocyanate results in increased expression of CXCL10 mRNA] (PMID 36460194)
- C188-9 compound inhibits the reaction [1-Naphthylisothiocyanate results in increased expression of CXCL10 mRNA] (PMID 36460194)
